Organism: Homo sapiens
Source: CollecTRI2
Regulator class: other regulator or complex
Content: signed links from curated resources and from text mining of abstracts (ExTRI2); counts in brackets are statements of an increase or a decrease

Activated targets (9):
- EARS2 (glutamyl-tRNA synthetase 2, mitochondrial): SIGNOR (2 up, 0 down); PMID 33384352
- FARS2 (phenylalanyl-tRNA synthetase 2, mitochondrial): SIGNOR (2 up, 0 down); PMID 33384352
- FARSB (phenylalanyl-tRNA synthetase subunit beta): SIGNOR (2 up, 0 down); PMID 33384352
- IARS1 (isoleucyl-tRNA synthetase 1): SIGNOR (2 up, 0 down); PMID 33384352
- TARS2 (threonyl-tRNA synthetase 2, mitochondrial): SIGNOR (2 up, 0 down); PMID 33384352
- VARS1 (valyl-tRNA synthetase 1): SIGNOR (2 up, 0 down); PMID 33384352
- VARS2 (valyl-tRNA synthetase 2, mitochondrial): SIGNOR (2 up, 0 down); PMID 33384352
- WARS2 (tryptophanyl tRNA synthetase 2, mitochondrial): SIGNOR (2 up, 0 down); PMID 33384352
- YARS2 (tyrosyl-tRNA synthetase 2): SIGNOR (2 up, 0 down); PMID 33384352

Regulator: QRICH1 (glutamine rich 1)
